Cyanidin 3-O-glucoside <=> Peonidin 3-O-glucoside
KEGG reaction R06548

Equation:
Cyanidin 3-O-glucoside <=> Peonidin 3-O-glucoside

Compounds:
Cyanidin 3-O-glucoside (C08604, C21H21O11)
Peonidin 3-O-glucoside (C12141, C22H23O11)

Substrate-product pairs:
Cyanidin 3-O-glucoside / Peonidin 3-O-glucoside (RC00392)

Pathways:
Anthocyanin biosynthesis (map00942)

Comment:
methyltransferase
